PSGP, polysialoglycoprotein
KEGG glycan G03067
Also called: (Neu5Gc)3

[Properties]
  Mass: 939.8
  Composition: (Neu5Gc)3

[Cross-references]
  CCSD
  GlyTouCan: G88607YR
  JCGGDB: JCGG-STR009933
